Relations of Homo sapiens ZNF649 in Comparative Toxicogenomics Database, through Pathway Commons
Pathway Commons computed the links between genes from records about chemicals. Many just mean that two genes share a chemical or a treatment in the cited papers.

ZNF649 has its expression controlled by NOG [PMID 27188386].
ZNF649 is affected by 4,4'-sulfonyldiphenol [PMID 30616060]; Resveratrol [PMID 23557933]; all-trans-retinoic acid [PMID 33167477]; benzo[a]pyrene [PMID 27901495]; benzo[a]pyrene diol epoxide I [PMID 20382639]; bisphenol A [PMID 22574217]; dorsomorphin [PMID 27188386]; doxorubicin [PMID 29803840]; formaldehyde [PMID 20655997]; phenylmercury acetate [PMID 26272509, 27188386]; sunitinib [PMID 31533062]; urethane [PMID 28818685]; valproic acid [PMID 25979313].